Organism: Clostridium beijerincki NCIMB 8052
Source: RegPrecise 3
Regulator type: Transcription factor
Regulation mode: repressor
Size: 3 genes in 2 operons
Method: comparative genomics reconstruction; positions are relative to the first gene's start codon

Regulated operons:
Operon nrdA-nrdB
  Sites: ATACGATATGTTGTAT at -71 (score 5.2); ACACAATATGTAGTAG at -30 (score 5.4)
  nrdA (Cbei_0194): Ribonucleotide reductase of class Ia (aerobic), alpha subunit (EC 1.17.4.1)
  nrdB (Cbei_0195): Ribonucleotide reductase of class Ia (aerobic), beta subunit (EC 1.17.4.1)
Operon nrdD
  Sites: ATACTATATATTGTGC at -32 (score 5.5); ATGCTATATGTTGTGA at 0 (score 4.8)
  nrdD (Cbei_0068): Ribonucleotide reductase of class III (anaerobic), large subunit (EC 1.17.4.2)

Regulon: NrdR regulon
Biological process: Deoxyribonucleotide biosynthesis
Effector: Deoxyribonucleotides
Regulator family: NrdR
Regulator locus tag: Cbei_1123
Regulog: NrdR - Clostridia-1
